MNXR100024: Glutamate---ammonia ligase, chloroplast

Reaction: H(+) + L-glutamine + ADP + phosphate = ATP + NH4(+) + L-glutamate
Mass and charge balanced.
EC numbers: 6.3.1.2 (glutamine synthetase)

The same reaction in each source database:
- BiGG GALh (Glutamate---ammonia ligase, chloroplast): ADP C10H12N5O10P2 + L-Glutamine + H+ + Phosphate = ATP C10H12N5O13P3 + L-Glutamate + Ammonium
- BiGG GALm (Glutamate---ammonia ligase, mitochondria): ADP C10H12N5O10P2 + H+ + Phosphate + L-Glutamine = ATP C10H12N5O13P3 + L-Glutamate + Ammonium
- BiGG GLNS (Glutamine synthetase): ADP C10H12N5O10P2 + L-Glutamine + H+ + Phosphate = ATP C10H12N5O13P3 + L-Glutamate + Ammonium
- BiGG GLNS_1 (Glutamine synthetase): ADP C10H12N5O10P2 + L-Glutamine + Phosphate = ATP C10H12N5O13P3 + L-Glutamate + Ammonia
- KEGG R00253 (L-glutamate:ammonia ligase (ADP-forming)): ATP + L-Glutamate + Ammonia <=> ADP + Orthophosphate + L-Glutamine
- MetaCyc GLUTAMINESYN-RXN (type I glutamate--ammonia ligase): ammonium + L-glutamate + ATP => H+ + L-glutamine + ADP + phosphate
- Rhea 16169: L-glutamate + NH4(+) + ATP = L-glutamine + ADP + phosphate + H(+)
- SABIO-RK 760: ATP + L-Glutamate + NH3 = ADP + Phosphate + L-Glutamine
- ModelSEED rxn00187 (L-Glutamate:ammonia ligase (ADP-forming); Glutamine synthetase; L-glutamate:ammonia ligase (ADP-forming); L-glutamine synthetase; R00253; glutamate---ammonia ligase; glutamate--ammonia ligase; glutamate-ammonia ligase; glutamine synthetase; glutaminesynthetase; glutamylhydroxamic synthetase; type I glutamate--ammonia ligase): ATP + NH3 + L-Glutamate = ADP + Phosphate + L-Glutamine + H+
- ModelSEED rxn19835 (glutamate-ammonia ligase; GLUTAMINESYN-RXN.d; Glutamine synthetase; L-Glutamate:ammonia ligase (ADP-forming); L-glutamate:ammonia ligase (ADP-forming); L-glutamine synthetase; glutamate---ammonia ligase; glutamate--ammonia ligase; glutamine synthetase; glutaminesynthetase; glutamylhydroxamic synthetase; type I glutamate--ammonia ligase): ATP + NH3 + L-Glutamate = ADP + Phosphate + L-Glutamine + H+
- ModelSEED rxn19836 (glutamate-ammonia ligase; GLUTAMINESYN-RXN.m; Glutamine synthetase; L-Glutamate:ammonia ligase (ADP-forming); L-glutamate:ammonia ligase (ADP-forming); L-glutamine synthetase; glutamate---ammonia ligase; glutamate--ammonia ligase; glutamine synthetase; glutaminesynthetase; glutamylhydroxamic synthetase; type I glutamate--ammonia ligase): ATP + NH3 + L-Glutamate = ADP + Phosphate + L-Glutamine + H+
- ModelSEED rxn30022 (glutamine synthetase; GLNS; Glutamine synthetase; L-Glutamate:ammonia ligase (ADP-forming); L-glutamate:ammonia ligase (ADP-forming); L-glutamine synthetase; glutamate---ammonia ligase; glutamate--ammonia ligase; glutamate-ammonia ligase; glutaminesynthetase; glutamylhydroxamic synthetase; type I glutamate--ammonia ligase): ATP + NH3 + L-Glutamate = ADP + Phosphate + L-Glutamine + H+
- ModelSEED rxn33952 (Glutamate-Ammonia Lyase; JM_Cre_279): ATP + NH3 + L-Glutamate = ADP + Phosphate + H+ + Glutamine
- ModelSEED rxn33953 (Glutamate-Ammonia Lyase; JM_Cre_280): ATP + NH3 + L-Glutamate = ADP + Phosphate + H+ + Glutamine
- ModelSEED rxn34791 (glutamate---ammonia ligase, chloroplast; Glutamine synthetase; L-Glutamate:ammonia ligase (ADP-forming); L-glutamate:ammonia ligase (ADP-forming); L-glutamine synthetase; R_GALh; glutamate---ammonia ligase; glutamate--ammonia ligase; glutamate-ammonia ligase; glutamine synthetase; glutaminesynthetase; glutamylhydroxamic synthetase; type I glutamate--ammonia ligase): ATP + NH3 + L-Glutamate = ADP + Phosphate + L-Glutamine + H+
- ModelSEED rxn34792 (glutamate---ammonia ligase, mitochondria; Glutamine synthetase; L-Glutamate:ammonia ligase (ADP-forming); L-glutamate:ammonia ligase (ADP-forming); L-glutamine synthetase; R_GALm; glutamate---ammonia ligase; glutamate--ammonia ligase; glutamate-ammonia ligase; glutamine synthetase; glutaminesynthetase; glutamylhydroxamic synthetase; type I glutamate--ammonia ligase): ATP + NH3 + L-Glutamate = ADP + Phosphate + L-Glutamine + H+
- VMH GLNS: Ammonium + ATP + L-glutamate => h + ADP + hydrogenphosphate + L-glutamine
